CTPS1 (Homo sapiens): relations recorded in HumanCyc
Pathway Commons derived these pairs by rule from the database's reactions. Any PMIDs belong to those reactions, and may not test the pair.

CTPS1 catalyses a step that follows the step catalysed by GLUL [PMID 8551033, 9359847, 10899599, 16179339, 16267323, 16820675 and 1 more]; SLC38A1 [PMID 10891391, 16179339]; SLC38A5 [PMID 16179339]; SLC3A2 [PMID 16179339]; SLC7A6 [PMID 16179339].
CTPS1 catalyses a step that precedes the step catalysed by ABAT [PMID 16179339]; CANT1 [PMID 16179339]; CDS1 [PMID 3718705, 9115637, 9407135, 10899599, 16179339, 16820675]; CDS2 [PMID 9889000, 16179339]; CMAS [PMID 9689047, 16179339]; CRPPA [PMID 16179339, 26923585]; DOLK [PMID 10899599, 12213788, 16179339, 16820675, 17273964, 22242004]; EARS2 [PMID 16179339]; EPRS1 [PMID 8188258, 10899599, 16179339, 16820675]; FPGS [PMID 1409616, 8662720, 10899599, 16179339, 16820675]; GAD1 [PMID 10673368, 10899599, 14691540, 16179339, 16759710, 16820675 and 1 more]; GAD2 [PMID 10673368, 10899599, 14691540, 16179339, 16759710, 16820675 and 1 more]; GCLC [PMID 7826375, 9675072, 10515893, 10733484, 10899599, 12663448 and 3 more]; GCLM [PMID 7826375, 9675072, 10515893, 10733484, 10899599, 12663448 and 3 more]; GLUL [PMID 8551033, 9359847, 10899599, 16179339, 16267323, 16820675 and 2 more]; GOT1 [PMID 7460273, 16179339, 27827456]; GOT1L1 [PMID 16179339]; GPT [PMID 1931970, 9119391, 10899599, 11863375, 16179339, 16820675]; GPT2 [PMID 11863375, 16179339]; NAGS [PMID 1296212, 3003500, 4762917, 4797019, 4822504, 5059882 and 5 more]; PCNA [PMID 9889000, 16179339]; PCYT1A [PMID 7918629, 9593753, 10899599, 16179339, 16820675]; PCYT1B [PMID 9593753, 10899599, 16179339, 16820675]; PCYT2 [PMID 9083101, 10899599, 16179339, 16820675, 18583706]; PPCS [PMID 11923312, 16179339].
CTPS1 catalyses a step that precedes the step catalysed by PROKR2 [PMID 9889000, 16179339]; PSAT1 [PMID 10899599, 12633500, 16179339, 16820675]; RIMKLA [PMID 10899599, 16179339, 16820675, 20657015, 21454531, 21644997]; SLC17A6 [PMID 8632143, 10899599, 11698620, 12151341, 16179339, 16820675]; SLC17A7 [PMID 8632143, 10899599, 11001057, 11698620, 12151341, 16179339 and 2 more]; SLC17A8 [PMID 8632143, 10899599, 11698620, 12151341, 16179339, 16820675 and 1 more]; SLC3A2 [PMID 7358676, 10899599, 11417227, 15151999, 16179339, 16820675]; SLC7A11 [PMID 7358676, 10899599, 11417227, 15151999, 16179339, 16820675]; TMEM230 [PMID 9889000, 16179339].